HLA-G: pathway-derived functional interactions
Reactome functional interaction network. Organism: Homo sapiens.

HLA-G inhibits (-) and is acted on by [catalysis, inhibition, same complex, shared input] SAR1B, SEC23A, SEC24A, SEC24B, SEC24C, SEC24D.
HLA-G is acted on by [catalysis, same complex, shared input] SEC13, SEC31A.
HLA-G is acted on by [expression control] ATF1, ATF2, CREB1, SP1.
HLA-G is functionally linked, without direction, to [same complex, same reaction, shared input] ATG14, BECN1, PIK3C3, PIK3R4.
HLA-G is functionally linked, without direction, to [same complex, shared input] B2M, CALR, CANX, CD247, CD3D, CD3E, CD3G, CD8A, CD8B, KIR2DL4, PDIA3, TAP1, TAP2, TAPBP, TRAC, TRAV19, TRAV29DV5, TRAV8-4, TRBC1, TRBV12-3, TRBV7-9.
HLA-G is functionally linked, without direction, to [same complex] LNPEP.
HLA-G is functionally linked, without direction, to [shared input] HLA-A, HLA-B, HLA-C, HLA-E, HLA-F, HLA-H, SNAP23, VAMP3, VAMP8.